A drug

Properties
* Formula: C9H7N5O3
* Exact mass: 233.0549
* Mol weight: 233.18

Efficacy
* Antibacterial

Class
* Antibacterial
* DG01553  5-Nitrofuran antibacterial

Name of this drug: Furalazine (prop.INN)
KEGG drug D02511

Classification
* Drug groups > Antibacterial > DG01553  5-Nitrofuran antibacterial
* Antimicrobials > Antibacterials > Bactericidal action > 5-Nitrofurans

Comment
* 5-Nitrofuran derivative

Cross-references
* CAS: 556-12-7
* PubChem: 17396685
* LigandBox: D02511
* J-GLOBAL: J834F
